Relations of Homo sapiens ACTL9 in Comparative Toxicogenomics Database, through Pathway Commons

ACTL9 is affected by Resveratrol [PMID 23557933]; benzo[a]pyrene [PMID 27901495]; fonofos [PMID 22847954]; parathion [PMID 22847954]; terbufos [PMID 22847954]; valproic acid [PMID 29154799].